Reaction: 2-Hydroxy-5-methyl-cis,cis-muconate <-> 2-Oxo-5-methyl-cis-muconate (SABIO-RK)